Events in order:
1. Key event: Increase, Oxidative Stress [molecular level]
2. Key event: The NO synthase pathway activation [cellular level]
3. Key event: Ferroptosis related pathways activation [cellular level]
4. Key event: increased，Vascular endothelial dysfunction [tissue level]
5. Adverse outcome: Increase, Vascular disrupting effects [individual level]

Causal links:
- Increase, Oxidative Stress leads to The NO synthase pathway activation (adjacent, evidence high, quantitative understanding high)
- Increase, Oxidative Stress leads to Ferroptosis related pathways activation (adjacent, evidence high, quantitative understanding moderate)
- The NO synthase pathway activation leads to increased，Vascular endothelial dysfunction (adjacent, evidence high, quantitative understanding high)
- Ferroptosis related pathways activation leads to increased，Vascular endothelial dysfunction (adjacent, evidence high, quantitative understanding high)
- increased，Vascular endothelial dysfunction leads to Increase, Vascular disrupting effects (adjacent, evidence high, quantitative understanding high)

Name: Adverse outcome pathway of PFAS-induced vascular disrupting effects  via activating oxidative stress related pathways
Adverse outcome pathway 538, AOP-Wiki. Short name: The vascular toxicology of PFAS

Abstract:
Perfluorinated and polyfluoroalkyl compounds are important chemical products, and their types, quantity and population exposure load are increasing year by year, and they are widely used in many fields, such as new fluorine-containing materials, fire protection, electroplating, semiconductors, photovoltaic, aerospace and many other fields. closely related to the development of high-end industry and national security, its potential vascular health hazards and vascular risk has become a major scientific issue of urgent concern all over the world. Traditional and emerging perfluorinated compounds have a wide variety and a large number. The assessment of cardiovascular developmental toxicity and health effects is an important scientific issue of urgent concern in China and the world. In order to effectively ensure the safety of the ecological environment and people's health, relevant regulations have been promulgated at home and abroad, and a number of human biological monitoring projects have been established, but the previous research conclusions on the relationship between traditional perfluorinated compounds and their substitutes and vascular developmental diseases are not consistent, and the harmful outcome path framework of traditional and emerging PFAS vascular interference has not been clarified. The purpose of this study is to clarify the mechanism and health effects of perfluorinated compounds exposure on oxidative stress related pathways, vascular injury and health effects from the point of view of toxicology and epidemiology, so as to lay a solid theoretical foundation for the screening, control and evaluation of perfluorinated and polyfluoroalkyl compounds.

Known modulating factors:
Modulating Factor (MF) | Influence or Outcome | KER(s) involved
| |

References:
[1] LAING S, WANG G, BRIAZOVA T, et al. Airborne particulate matter selectively activates endoplasmic reticulum stress response in the lung and liver tissues [J]. American journal of physiology Cell physiology, 2010, 299(4): C736-49.
[2] CUI J, WANG P, YAN S, et al. Perfluorooctane Sulfonate Induces Dysfunction of Human Umbilical Vein Endothelial Cells via Ferroptosis Pathway [J]. Toxics, 2022, 10(9).
[3] STOCKWELL B R, JIANG X, GU W. Emerging Mechanisms and Disease Relevance of Ferroptosis [J]. Trends in cell biology, 2020, 30(6): 478-90.
[4] GAO M, JIANG X. To eat or not to eat-the metabolic flavor of ferroptosis [J]. Current opinion in cell biology, 2018, 51: 58-64.
[5] DIXON S J, LEMBERG K M, LAMPRECHT M R, et al. Ferroptosis: an iron-dependent form of nonapoptotic cell death [J]. Cell, 2012, 149(5): 1060-72.
[6] INCALZA M A, D'ORIA R, NATALICCHIO A, et al. Oxidative stress and reactive oxygen species in endothelial dysfunction associated with cardiovascular and metabolic diseases [J]. Vascul Pharmacol, 2018, 100: 1-19.
[7] DOLL S, PRONETH B, TYURINA Y Y, et al. ACSL4 dictates ferroptosis sensitivity by shaping cellular lipid composition [J]. Nature chemical biology, 2017, 13(1): 91-8.
[8] ZHAO Y, ZHAO H, XU H, et al. Perfluorooctane sulfonate exposure induces preeclampsia-like syndromes by damaging trophoblast mitochondria in pregnant mice [J]. Ecotoxicology and environmental safety, 2022, 247: 114256.
[9] DU Y, CAI Z, ZHOU G, et al. Perfluorooctanoic acid exposure increases both proliferation and apoptosis of human placental trophoblast cells mediated by ER stress-induced ROS or UPR pathways [J]. Ecotoxicology and environmental safety, 2022, 236: 113508.
[10] BLAKE B E, RICKARD B P, FENTON S E. A High-Throughput Toxicity Screen of 42 Per- and Polyfluoroalkyl Substances (PFAS) and Functional Assessment of Migration and Gene Expression in Human Placental Trophoblast Cells [J]. Frontiers in toxicology, 2022, 4: 881347.
[11] BONATO M, CORRà F, BELLIO M, et al. Pfas environmental pollution and antioxidant responses: An overview of the impact on human field [J]. International Journal of Environmental Research and Public Health, 2020, 17(21): 1-45.
[12] SONKAR R, KAY M K, CHOUDHURY M. PFOS Modulates Interactive Epigenetic Regulation in First-Trimester Human Trophoblast Cell Line HTR-8/SV(neo) [J]. Chemical research in toxicology, 2019, 32(10): 2016-27.
[13] JIANG J, CHEN D Y, LIU Z T, et al. Effect of N-Perfluorooctane on Hypoxia/Reoxygenation Injury in Human Umbilical Vein Endothelial Cells [J]. Acta Cardiologica Sinica, 2016, 32(6): 716-22.
[14] LIAO Y, WANG J, HUANG Q S, et al. Evaluation of cellular response to perfluorooctane sulfonate in human umbilical vein endothelial cells [J]. Toxicology in vitro : an international journal published in association with BIBRA, 2012, 26(3): 421-8.
[15] QIAN Y, DUCATMAN A, WARD R, et al. Perfluorooctane sulfonate (PFOS) induces reactive oxygen species (ROS) production in human microvascular endothelial cells: role in endothelial permeability [J]. Journal of toxicology and environmental health Part A, 2010, 73(12): 819-36.
[16] MARINELLO W P, MOHSENI Z S, CUNNINGHAM S J, et al. Perfluorobutane sulfonate exposure disrupted human placental cytotrophoblast cell proliferation and invasion involving in dysregulating preeclampsia related genes [J]. FASEB journal : official publication of the Federation of American Societies for Experimental Biology, 2020, 34(11): 14182-99.